LDB17 (SGD:S000002305)
Organism: Saccharomyces cerevisiae S288C
Type: Gene Ontology causal activity model

Annotated activities:
- LDB17 acts in endocytosis [PMID 19506040]
- LDB17 acts in positive regulation of Arp2/3 complex-mediated actin nucleation (part of actin cortical patch assembly; occurs in endocytic patch) [PMID 42949641]
- LDB17 has no recorded molecular function [GO_REF:0000015]
Other statements:
- LDB17 (located in actin cortical patch) [PMID 19506040]
- LDB17 (located in cellular bud neck) [PMID 14562095]
- LDB17 (located in cellular bud neck) [PMID 26928762]
- LDB17 (located in cellular bud) [PMID 14562095]
- LDB17 (located in cytoplasm) [PMID 14562095]